MNXR123858: reaction in the MetaNetX namespace

Reaction: a proteinogenic amino acid + 2-Oxo-10-methylthiodecanoic acid = a 2-oxo acid + L-hexahomomethionine
Not balanced or not checked.
Compounds:
- a proteinogenic amino acid (MNXM1075; metacycM:Amino-Acids-20), C2H4NO2*, charge 0, SMILES [*][C@H]([NH3+])C(=O)[O-]
- 2-Oxo-10-methylthiodecanoic acid (MNXM5486; chebi:80977), C11H20O3S, charge 0, SMILES CSCCCCCCCCC(=O)C(=O)O
- a 2-oxo acid (named as in the source reaction)
- L-hexahomomethionine (MNXM730716; chebi:134636), C11H23NO2S, charge 0, SMILES CSCCCCCCCC[C@H]([NH3+])C(=O)[O-]
EC numbers: 2.6.1

The same reaction in each source database:
- MetaCyc RXNQT-4349: 10-(methylsulfanyl)-2-oxodecanoate + a proteinogenic amino acid <=> L-hexahomomethionine + a 2-oxo carboxylate
